Compound: Stavudine
KEGG compound C07312
Also called: d4T; 2',3'-Didehydro-3'-deoxythimidine; Sanilvudine

Properties
* Formula: C10H12N2O4
* Exact mass: 224.0797
* Mol weight: 224.21

Comment
* Same as: D00445

Cross-references
* CAS: 3056-17-5
* PubChem: 9520
* NIKKAJI: J83.276F
